Pathway figure: Glycolysis-driven mevalonate metabolism versus fatty acid oxidation (FAO)-driven oxidative phosphorylation (OXPHOS)
Paper: Mevalonate Metabolism in Immuno-Oncology. Georg Gruenbacher, et al. Front Immunol. 2017;8:1714. PMC5717006, F1

Caption: Glycolysis-driven mevalonate metabolism versus fatty acid oxidation (FAO)-driven oxidative phosphorylation (OXPHOS). Glycolysis-derived pyruvate can enter the mitochondrion and fuel the tricarboxylic acid (TCA) cycle to drive OXPHOS. Cells thus generate energy in the form of adenosine triphosphate (ATP). However, activated immune or cancer cells can also export citrate to the cytosol, where it is converted back to acetyl-coenzyme A (acetyl-CoA) by ATP citrate lyase. Abundance of cytosolic acetyl-CoA enables both, fatty acid synthesis (FAS) and mevalonate metabolism, collectively referred to as lipogenesis. Three molecules of acetyl-CoA are required to generate HMG-CoA. HMG-CoA is the substrate of HMG-CoA reductase, the mevalonate-generating enzyme, which catalyzes the first committed step and thus initiates the pathway leading to farnesyl diphosphate, also known as farnesyl pyrophosphate (FPP = branching point). Whereas FPP is the precursor in cholesterol biosynthesis, both, FPP and geranylgeranyl diphosphate (GGPP), represent activated isoprenoid moieties in posttranslational protein prenylation. Concurrent FAO may influence the availability of acetyl-CoA for mevalonate metabolism, because FAO usually serves to drive OXPHOS and thus diverts acetyl-CoA from lipogenic pathways.
